MNXR188462: 5-methylthioribose-1-phosphate isomerase

Reaction: 5-Methylthio-5-deoxy-D-ribose 1-phosphate = 5-(methylsulfanyl)-D-ribulose 1-phosphate
Not balanced or not checked.
Compounds:
- 5-Methylthio-5-deoxy-D-ribose 1-phosphate (MNXM1103417; seedM:cpd29669)
- 5-(methylsulfanyl)-D-ribulose 1-phosphate (MNXM737603; chebi:58548), C6H11O7PS, charge -2, SMILES CSC[C@@H](O)[C@@H](O)C(=O)COP(=O)([O-])[O-]
EC numbers: 5.3.1.23 (S-methyl-5-thioribose-1-phosphate isomerase)

The same reaction in each source database:
- ModelSEED rxn30037 (5-methylthioribose-1-phosphate isomerase; MTRI): 5-Methylthio-5-deoxy-D-ribose 1-phosphate = H+ + methylthioribulose-1-phosphate
